Lic-EIIBC (cpd16190) in ModelSEED biochemistry

Formed in:
- Lichenan [inside] + Lic-EIIBC-phosphate [outside] <=> Lic-EIIBC [outside] + lichenan 6-phoshate [outside] (rxn11127)
Consumed in:
- Lic-EIIA-phosphate + Lic-EIIBC <=> Lic-EIIA + Lic-EIIBC-phosphate (rxn11126)